MNXR203174: reaction in the MetaNetX namespace

Reaction: 2-oxoglutarate (MNXM1368744) + (1S,3bR,4R,5aR,9aR,9bR,11aS)-1-(1-hydroxy-4-oxobutan-2-yl)-3b,6,6,9a,11a-pentamethyl-7-oxo-1H,2H,3bH,4H,5H,5aH,6H,7H,9aH,9bH,10H,11H,11aH-cyclopenta[a]phenanthren-4-yl acetate (MNXM1411701) + O2 (MNXM735438) = CO2 (MNXM13) + azadirone (MNXM152485) + succinate (MNXM25) + 2 H2O (WATER)
Mass and charge balanced.
Compounds:
- 2-oxoglutarate (MNXM1368744; chebi:16810), C5H4O5, charge -2, SMILES O=C([O-])CCC(=O)C(=O)[O-]
- (1S,3bR,4R,5aR,9aR,9bR,11aS)-1-(1-hydroxy-4-oxobutan-2-yl)-3b,6,6,9a,11a-pentamethyl-7-oxo-1H,2H,3bH,4H,5H,5aH,6H,7H,9aH,9bH,10H,11H,11aH-cyclopenta[a]phenanthren-4-yl acetate (MNXM1411701; chebi:231473), C28H40O5, charge 0, SMILES CC(=O)O[C@@H]1C[C@H]2C(C)(C)C(=O)C=C[C@]2(C)[C@H]2CC[C@]3(C)C(=CC[C@H]3C(CO)CC=O)[C@@]21C
- O2 (MNXM735438; chebi:15379), O2, charge 0, SMILES O=O
- CO2 (MNXM13; chebi:16526), CO2, charge 0, SMILES O=C=O
- azadirone (MNXM152485; chebi:76293), C28H36O4, charge 0, SMILES CC(=O)O[C@@H]1C[C@H]2C(C)(C)C(=O)C=C[C@]2(C)[C@H]2CC[C@]3(C)C(=CC[C@H]3C3=COC=C3)[C@@]21C
- succinate (MNXM25; chebi:30031), C4H4O4, charge -2, SMILES O=C([O-])CCC(=O)[O-]
- H2O (WATER; mnx:WATER), H2O, charge 0, SMILES [H]O[H]

The same reaction in each source database:
- Rhea 80387: (1S,3bR,4R,5aR,9aR,9bR,11aS)-1-(1-hydroxy-4-oxobutan-2-yl)-3b,6,6,9a,11a-pentamethyl-7-oxo-1H,2H,3bH,4H,5H,5aH,6H,7H,9aH,9bH,10H,11H,11aH-cyclopenta[a]phenanthren-4-yl acetate + 2-oxoglutarate + O2 = azadirone + succinate + CO2 + 2 H2O
